MNXR172725: L-iditol 2-dehydrogenase

Reaction: NADH (MNXM10) + H(+) (MNXM1) + 5-dehydro-D-fructose (MNXM855) = alpha-L-sorbopyranose (MNXM1364097) + NAD(+) (MNXM8)
Mass and charge balanced.
Compounds:
- NADH (MNXM10; chebi:57945), C21H27N7O14P2, charge -2, SMILES NC(=O)C1=CN([C@@H]2O[C@H](COP(=O)([O-])OP(=O)([O-])OC[C@H]3O[C@@H](N4C=NC5=C4N=CN=C5N)[C@H](O)[C@@H]3O)[C@@H](O)[C@H]2O)C=CC1
- H(+) (MNXM1; mnx:PROTON), H, charge 1, SMILES [H+]
- 5-dehydro-D-fructose (MNXM855; chebi:17011), C6H10O6, charge 0, SMILES O=C(CO)[C@@H](O)[C@H](O)C(=O)CO
- alpha-L-sorbopyranose (MNXM1364097; chebi:10295), C6H12O6, charge 0, SMILES OC[C@@]1(O)OC[C@H](O)[C@@H](O)[C@@H]1O
- NAD(+) (MNXM8; chebi:57540), C21H26N7O14P2, charge -1, SMILES NC(=O)C1=CC=C[N+]([C@@H]2O[C@H](COP(=O)([O-])OP(=O)([O-])OC[C@H]3O[C@@H](N4C=NC5=C4N=CN=C5N)[C@H](O)[C@@H]3O)[C@@H](O)[C@H]2O)=C1
EC numbers: 1.1.1.14 (L-iditol 2-dehydrogenase)

The same reaction in each source database:
- SABIO-RK 14918: NAD+ + L-Sorbose = NADH + H+ + 5-Dehydro-D-fructose
